Exocytosis of Alpha granule
Signed pathway graph from Reactome. Organism: Homo sapiens.

A2M activates or gives rise to (+) A2M
ALB activates or gives rise to (+) ALB
ALDOA activates or gives rise to (+) ALDOA
APP activates or gives rise to (+) APP
Alpha IIb Beta 3 Integrin activates or gives rise to (+) Alpha IIb Beta 3 Integrin
Alpha actinins activates or gives rise to (+) Alpha actinins
CD36 activates or gives rise to (+) CD36
CD9 activates or gives rise to (+) CD9
CFD activates or gives rise to (+) CFD
CLU activates or gives rise to (+) CLU
EGF activates or gives rise to (+) EGF
F8 activates or gives rise to (+) F8
Fibrinogen activates or gives rise to (+) Fibrinogen
GPIb-IX-V complex activates or gives rise to (+) GPIb-IX-V complex
HRG activates or gives rise to (+) HRG
Hepatocyte growth factor activates or gives rise to (+) Hepatocyte growth factor
Insulin-like growth factor activates or gives rise to (+) Insulin-like growth factor
KNG1 activates or gives rise to (+) KNG1
MMRN1 activates or gives rise to (+) MMRN1
PECAM1 activates or gives rise to (+) PECAM1
PF4 activates or gives rise to (+) PF4
PLG activates or gives rise to (+) PLG
PPBP activates or gives rise to (+) PPBP
PROS1 activates or gives rise to (+) PROS1
SERPINA1 activates or gives rise to (+) SERPINA1
SERPINE1 activates or gives rise to (+) SERPINE1
SERPINF2 activates or gives rise to (+) SERPINF2
SERPING1 activates or gives rise to (+) SERPING1
SPARC activates or gives rise to (+) SPARC
TGF beta activates or gives rise to (+) TGF beta
TIMP1 activates or gives rise to (+) TIMP1
TMSB4X activates or gives rise to (+) TMSB4X
Thrombospondin activates or gives rise to (+) Thrombospondin
UniProt:P00488 F13A1 subunit 1 731 1-731 activates or gives rise to (+) UniProt:P00488 F13A1 subunit 1 731 1-731
UniProt:P02751 FN1 subunit 32 2386 32-2386 activates or gives rise to (+) UniProt:P02751 FN1 subunit 32 2386 32-2386
UniProt:P10124 SRGN subunit 28 158 28-158 activates or gives rise to (+) UniProt:P10124 SRGN subunit 28 158 28-158
UniProt:P12259 F5 subunit 29 2224 29-2224 activates or gives rise to (+) UniProt:P12259 F5 subunit 29 2224 29-2224
UniProt:P16109 SELP activates or gives rise to (+) UniProt:P16109 SELP
VWF activates or gives rise to (+) VWF

Genes (31): A2M, ALB, ALDOA, APP, CD36, CD9, CFD, CLU, EGF, F13A1, F5, F8, FN1, HRG, KNG1, MMRN1, PECAM1, PF4, PLG, PPBP, PROS1, SELP, SERPINA1, SERPINE1, SERPINF2, SERPING1, SPARC, SRGN, TIMP1, TMSB4X, VWF